Protein: FGR (FGR proto-oncogene, Src family tyrosine kinase)
Species: Homo sapiens
Database: PhosphoSitePlus regulatory sites
Protein type: EC 2.7.10.2; KINASE; Kinase, protein; Mitochondrial; Oncoprotein; Protein kinase, TK; Protein kinase, tyrosine (non-receptor)
UniProt: P09769

Modified sites with a known effect (1):
- Y412 phosphorylation: RLIKDDEyNPCQGSK | domain PK_Tyr_Ser-Thr | process: carcinogenesis, induced; DNA repair, induced | PMID 29989005
